Drug: Riociguat (JAN/USAN/INN)
KEGG drug D09572
Also called: Adempas (TN)

[Properties]
* Formula: C20H19FN8O2
* Exact mass: 422.1615
* Mol weight: 422.42

[Efficacy]
* Vasodilator, Guanylate cyclase activator

[Diseases]
* Chronic-thromboembolic pulmonary hypertension
* Pulmonary arterial hypertension

[Targets]
* GUCY1A
* GUCY1B

[Pathways of the targets]
* Vascular smooth muscle contraction (hsa04270)
* Platelet activation (hsa04611)

[Metabolism]
* Enzyme: CYP1A1, CYP2C8, CYP2J2, CYP3A
* Transporter: ABCB1, ABCG2

[Class]
* Cardiovascular agent
* DG03006  Guanylate cyclase activator
* Metabolizing enzyme substrate
* DG01891  CYP1A1 substrate
* DG02918  CYP2C8 substrate
* DG02954  CYP2J2 substrate
* DG01633  CYP3A/CYP3A4 substrate
* Transporter substrate
* DG01665  ABCB1 substrate
* DG01913  ABCG2 substrate

[Classification]
* Anatomical Therapeutic Chemical (ATC) classification > C CARDIOVASCULAR SYSTEM > C02 ANTIHYPERTENSIVES > C02K OTHER ANTIHYPERTENSIVES > C02KX Antihypertensives for pulmonary arterial hypertension > C02KX05 Riociguat
* USP drug classification > Respiratory Tract/Pulmonary Agents > Pulmonary Antihypertensives > Guanylate Cyclase (sGC) stimulators > Riociguat
* Therapeutic category of drugs in Japan > 2  Agents affecting individual organs > 21  Cardiovascular agents > 219  Miscellaneous > 2190  Miscellaneous
* Drug groups > Cardiovascular agent > DG03006  Guanylate cyclase activator
* Drug groups > Metabolizing enzyme substrate > DG01891  CYP1A1 substrate
* Drug groups > Metabolizing enzyme substrate > DG02918  CYP2C8 substrate
* Drug groups > Metabolizing enzyme substrate > DG02954  CYP2J2 substrate
* Drug groups > Metabolizing enzyme substrate > DG01633  CYP3A/CYP3A4 substrate
* Drug groups > Transporter substrate > DG01665  ABCB1 substrate
* Drug groups > Transporter substrate > DG01913  ABCG2 substrate
* Target-based classification of drugs > Enzymes > Lyases (EC4) > Phosphorus-oxygen lyases > GUCY1A
* Target-based classification of drugs > Enzymes > Lyases (EC4) > Phosphorus-oxygen lyases > GUCY1B
* New drug approvals in the USA [br08319.html] > New molecular entities and new therapeutic biological products
* New drug approvals in Europe [br08329.html] > European public assessment reports (EPAR) authorised medicine
* New drug approvals in Japan [br08318.html] > Drugs with new active ingredients
* New drug approvals in the USA, Europe and Japan [br08328.html] > Approval dates by FDA, EMA and PMDA
* Drug metabolizing enzymes and transporters [br08309.html] > Drug metabolizing enzymes
* Drug metabolizing enzymes and transporters [br08309.html] > Drug transporters

[Comment]
* Therapeutic category: 2190
* ATC code: C02KX05
* Product: D09572<JP/US>

[Cross-references]
* CAS: 625115-55-1
* PubChem: 124490312
* ChEBI: 76018
* PDB-CCD: GZO[PDBj]
* LigandBox: D09572
